ALS disease pathological signaling pathway
Cerebrospinal fluid and blood exosomes as biomarkers for amyotrophic lateral sclerosis; a systematic review. Shahram Darabi, et al. Diagn Pathol. 2024;19(NA). PMC10908104, F2

The ALS disease pathological signaling pathway. MFG-E8: milk fat globule-EGF factor 8, PGRN: Progranulin, MCP-1: macrophage chemoattractant protein-1, MIP-1β: macrophage inflammatory protein-1β, ROS: reactive oxygen species, SOD1: Superoxide dismutase 1, FUS: Fused in sarcoma, TDP-43: TAR DNA-binding protein 43, NFL: neurofilament light, NFH: neurofilament heavy, DPRs: dipeptide repeat proteins

Possible Homo sapiens genes, matched automatically to the figure's text: C9orf72, SOD1, FUS
